Organism: Shigella flexneri

Sub-pathway: 5-amino-1-(5-phospho-D-ribosyl)imidazole-4-carboxamide from 5-amino-1-(5-phospho-D-ribosyl)imidazole-4-carboxylate
Step 1 of 2: Phosphoribosylaminoimidazole-succinocarboxamide synthase, gene purC (SF2519), UniProt P0A7E0, EC 6.3.2.6
  5-amino-1-(5-phospho-D-ribosyl)imidazole-4-carboxylate + L-aspartate + ATP = (2S)-2-[5-amino-1-(5-phospho-beta-D-ribosyl)imidazole-4-carboxamido]succinate + ADP + phosphate + 2 H(+) [RHEA:22628]

Sub-pathway: 5-formamido-1-(5-phospho-D-ribosyl)imidazole-4-carboxamide from 5-amino-1-(5-phospho-D-ribosyl)imidazole-4-carboxamide (10-formyl THF route)
Step 1 of 1: Bifunctional purine biosynthesis protein PurH, gene purH (SF4078), UniProt Q83IR9, EC 2.1.2.3, 3.5.4.10
  (6R)-10-formyltetrahydrofolate + 5-amino-1-(5-phospho-beta-D-ribosyl)imidazole-4-carboxamide = 5-formamido-1-(5-phospho-D-ribosyl)imidazole-4-carboxamide + (6S)-5,6,7,8-tetrahydrofolate [RHEA:22192]
  IMP + H2O = 5-formamido-1-(5-phospho-D-ribosyl)imidazole-4-carboxamide [RHEA:18445]
  Evidence for the pathway: by sequence model

Sub-pathway: IMP from 5-formamido-1-(5-phospho-D-ribosyl)imidazole-4-carboxamide
Step 1 of 1: Bifunctional purine biosynthesis protein PurH, gene purH (SF4078), UniProt Q83IR9, EC 2.1.2.3, 3.5.4.10
  (6R)-10-formyltetrahydrofolate + 5-amino-1-(5-phospho-beta-D-ribosyl)imidazole-4-carboxamide = 5-formamido-1-(5-phospho-D-ribosyl)imidazole-4-carboxamide + (6S)-5,6,7,8-tetrahydrofolate [RHEA:22192]
  IMP + H2O = 5-formamido-1-(5-phospho-D-ribosyl)imidazole-4-carboxamide [RHEA:18445]
  Evidence for the pathway: by sequence model

Sub-pathway: N(1)-(5-phospho-D-ribosyl)glycinamide from 5-phospho-alpha-D-ribose 1-diphosphate
Step 1 of 2: Amidophosphoribosyltransferase, gene purF (SF2388), UniProt P0AG17, EC 2.4.2.14
  5-phospho-beta-D-ribosylamine + L-glutamate + diphosphate = 5-phospho-alpha-D-ribose 1-diphosphate + L-glutamine + H2O [RHEA:14905]
  Cofactors: Mg(2+)
  Function: Catalyzes the formation of phosphoribosylamine from phosphoribosylpyrophosphate (PRPP) and glutamine.
  Evidence for the pathway: by sequence model

Sub-pathway: N(2)-formyl-N(1)-(5-phospho-D-ribosyl)glycinamide from N(1)-(5-phospho-D-ribosyl)glycinamide (formate route)
Step 1 of 1: Formate-dependent phosphoribosylglycinamide formyltransferase, gene purT (SF1859), UniProt Q83KS0, EC 6.3.1.21
  N(1)-(5-phospho-beta-D-ribosyl)glycinamide + formate + ATP => N(2)-formyl-N(1)-(5-phospho-beta-D-ribosyl)glycinamide + ADP + phosphate + H(+) [RHEA:24829]
  Evidence for the pathway: by sequence model

Sub-pathway: 5-amino-1-(5-phospho-D-ribosyl)imidazole from N(2)-formyl-N(1)-(5-phospho-D-ribosyl)glycinamide
Step 2 of 2: Phosphoribosylformylglycinamidine cyclo-ligase, gene purM (SF2543), UniProt Q83QL4, EC 6.3.3.1
  2-formamido-N(1)-(5-O-phospho-beta-D-ribosyl)acetamidine + ATP = 5-amino-1-(5-phospho-beta-D-ribosyl)imidazole + ADP + phosphate + H(+) [RHEA:23032]
  Location: Cytoplasm
  Evidence for the pathway: by sequence model

Sub-pathway: formate from 10-formyl-5,6,7,8-tetrahydrofolate
Step 1 of 1: Formyltetrahydrofolate deformylase, gene purU (SF1232), UniProt P0A441, EC 3.5.1.10
  (6R)-10-formyltetrahydrofolate + H2O = (6S)-5,6,7,8-tetrahydrofolate + formate + H(+) [RHEA:19833]
  Evidence for the pathway: by sequence model

Pathway: IMP biosynthesis via de novo pathway (purine metabolism) in Shigella flexneri.
